2',3'-Cyclic GMP (cpd03702) in ModelSEED biochemistry

formula C10H11N5O7P, charge -1, mass 344.0; SMILES Nc1nc2c(ncn2[C@@H]2O[C@H](CO)[C@H]3OP(=O)([O-])O[C@H]32)c(=O)[nH]1; InChIKey UASRYODFRYWBRC-UUOKFMHZSA-M

Synonyms: (3aR,4R,6R,6aR)-4-(2-amino-6-oxo-1,6-dihydro-9H-purin-9-yl)-6-(hydroxymethyl)tetrahydrofuro[3,4-d][1,3,2]dioxaphosphol-2-olate 2-oxide; 2',3'-cyclophospho-GMP; O(2'),O(3')-hydroxyphosphoryl-guanosine(1-); cGMP(1-); cyclic 2',3'-guanosine monophosphate; cyclic guanosine 2',3'-monophosphate(1-); guanosine 2',3'-cyclic monophosphate; guanosine 2',3'-cyclic monophosphate(1-)

KEGG C06194; MetaCyc CPD-3709; ChEBI 60837; BiGG 23cgmp

Formed in:
- 2',3'-Cyclic GMP [inside] <=> 2',3'-Cyclic GMP [outside] (rxn07927)
- H+ [outside] + 2',3'-Cyclic GMP [outside] <=> H+ [inside] + 2',3'-Cyclic GMP [inside] (rxn12547)
Consumed in:
- H2O + 2',3'-Cyclic GMP => H+ + Gp (rxn03483, EC 3.1.4.16)
- H2O + 2',3'-Cyclic GMP => H+ + guanosine 2'-monophosphate (rxn17866, EC 3.1.4.37)